Transport systems of one family in the Transporter Classification Database (Auxiliary transport proteins).

The immunophilin-like prolyl-peptidyl isomerase TWISTED DWARF1 direct regulator of auxin efflux mediated by Pgp1 (3.A.1.201.5) and Pgp19 (3.A.1.201.6), Twd1 (shows significant sequence similarity with Toc64, 3.A.9.1.1)ViridiplantaeTwd1 of Arabidopsis thaliana (NP_188801)
  Protein: FKBP42 (Q9LDC0) - Peptidyl-prolyl cis-trans isomerase FKBP42 - Arabidopsis thaliana (Mouse-ear cress) - 2 TMS - Cell membrane / Single-pass membrane protein
  Structures: 2F4E, 2IF4
  PMIDs: 10819329, 14593172, 12410806, 14517332, 15133126, 14730066, 16364310

The peptidyl-prolyl cis-trans isomerase, FKBP1A (FKBP1; FKBP12) of 107 aas. Catalyzes the reaction: peptidylproline (omega=180) ⇌ peptidylproline (omega=0) Associates with ryanodine receptors with a subunit stoichiometry of 4:4 with the tetrameric RyRs (Meissner 2017).
  Example: FKBP1A of Homo sapiens
  Protein: FKBP1A (P62942) - Peptidyl-prolyl cis-trans isomerase FKBP1A - Homo sapiens (Human) - Cytoplasm
  Structures: 1A7X, 1B6C, 1BKF, 1BL4, 1D6O, 1D7H, 1D7I, 1D7J, 1EYM, 1F40, 1FAP, 1FKB, 1FKD, 1FKF, 1FKG, 1FKH, 1FKI, 1FKJ, 1FKR, 1FKS, 1FKT, 1J4H, 1J4I, 1J4R, 1NSG, 1QPF, 1QPL, 2DG3, 2DG4, 2DG9, 2FAP, 2FKE, 2ND5, 2PPN, 2PPO, 2PPP, 2RSE, 3FAP, 3H9R, 3MDY, 4DH0, 4FAP, 4IPX, 4N19, 4ODP, 4ODQ, 4ODR, 5I7P, 5I7Q, 6I1S, 6M4U, 6M4V, 6M4W, 6OQA

FKBP-type peptidyl-prolyl cis-trans isomerase of 322 aas and 1 N-terminal TMS
  Example: PPI of Bifidobacterium animalis
  Protein: WP_130079951.1 - FKBP-type peptidyl-prolyl cis-trans isomerase - Bifidobacterium animalis - 1 TMS

FKBP8 of 412 aas and TMSs. It is a constitutively inactive PPiase, which becomes active when bound to calmodulin and calcium. It seems to act as a chaperone for BCL2, targets it to the mitochondria and modulates its phosphorylation state. The BCL2/FKBP8/calmodulin/calcium complex probably interferes with the binding of BCL2 to its targets. The active form of FKBP8 may therefore play a role in the regulation of apoptosis. It may be involved in the inhibition of viral infection by influenza A viruses (IAV) (Wang et al. 2017).
  Example: FKBP8 of Homo sapiens
  Protein: FKBP8 (Q14318) - Peptidyl-prolyl cis-trans isomerase FKBP8 - Homo sapiens (Human) - 1 TMS - Mitochondrion membrane / Single-pass membrane protein / Cytoplasmic side

This is The Immunophilin-like Prolyl:peptidyl Isomerase Regulator (I-PPI) Family (TC 8.A.11).